Regulon: Rex regulon
Organism: Thermotoga lettingae TMO
Source: RegPrecise 3
Regulator type: Transcription factor
Regulation mode: repressor
Size: 23 genes in 5 operons
Method: comparative genomics reconstruction; positions are relative to the first gene's start codon
Biological process: Energy metabolism
Effector: NADH
Regulator family: Rex
Regulator locus tag: Tlet_0332
Regulog: Rex - Thermotogales

Regulated operons:
Operon TM0983-TM0982-TM0981-TM0980-TM0979
  Site: TcGatAtttTTTTCACgA at -34 (score 4.9)
  TM0983 (Tlet_1312): conserved hypothetical protein, SirA family
  TM0982 (Tlet_1313): protein of unknown function DUF395 YeeE/YedE
  TM0981 (Tlet_1314): DsrE family protein
  TM0980 (Tlet_1315): uncharacterized protein involved in the oxidation of intracellular sulfur-like protein
  TM0979 (Tlet_1316): DsrH family protein
Operon TM1420-TM1421-TM1423-hydC-hydB-hydA-rex1
  Sites: TcGTGAAAtaaaTaACgA at 32 (score 5.2); acGatAAAAaTaTCACgA at 46 (score 4.7)
  TM1420 (Tlet_0957): Fe-hydrogenase, thioredoxin subunit, 2Fe-2S cluster binding protein
  TM1421 (Tlet_0956): Fe-hydrogenase, 2Fe-2S iron-sulfur cluster binding protein
  TM1423 (Tlet_0955): predicted protein serine/threonine phosphatase
  hydC (Tlet_0954): Fe-hydrogenase, gamma subunit, FeS cluster containing
  hydB (Tlet_0953): Fe-hydrogenase, beta subunit, FeS cluster, FMN, NAD(P)H dehydrogenase activity
  hydA (Tlet_0952): Fe-hydrogenase, alpha subunit, FeS cluster, hydrogenase activity
  rex1 (Tlet_0951): Redox sensitive transcriptional regulator paralog, Rex family
Operon hycD
  Site: ATGTGAATACTTTAACAA at -42 (score 4.7)
  hycD (Tlet_1350): NAD-reducing Fe-hydrogenase, subunit HycD (EC 1.12.7.2)
Operon dnaX-TM0687-gap-pgk-tpi
  Site: cTGTtAtAATTTaatCAA at -29 (score 4)
  dnaX (Tlet_1000): DNA polymerase III subunits gamma and tau
  TM0687 (Tlet_0999): conserved probable DNA binding protein, similar to YbaB family
  gap (Tlet_0998): NAD-dependent glyceraldehyde-3-phosphate dehydrogenase (EC 1.2.1.12)
  pgk (Tlet_0997): Phosphoglycerate kinase (EC 2.7.2.3)
  tpi (Tlet_0996): Triosephosphate isomerase (EC 5.3.1.1)
Operon hycA-hycB-hycC-hycE-hycF
  Site: TTGTGAATTTATTAACAG at -30 (score 4.8)
  hycA (Tlet_1522): NAD-reducing Fe-hydrogenase, subunit HycA (EC 1.12.7.2)
  hycB (Tlet_1521): NAD-reducing Fe-hydrogenase, subunit HycB (EC 1.12.7.2)
  hycC (Tlet_1520): NAD-reducing Fe-hydrogenase, subunit HycC (EC 1.12.7.2)
  hycE (Tlet_1519): NAD-reducing Fe-hydrogenase, subunit HycE (EC 1.12.7.2)
  hycF (Tlet_1518): NAD-reducing Fe-hydrogenase, subunit HycF (EC 1.12.7.2)
